Hydrolysis of bond; Synthesis: reactions of human microbiome metabolites

Source: MiMeDB, the Microbial Metabolites Database

Reactions (main precursor => main product):
Guanosine triphosphate => formate; enzyme: GTP cyclohydrolase-2; found in 216 microbes, among them Archaeoglobus fulgidus, Picrophilus torridus, Thermoplasma volcanium, Aeromonas hydrophila, Shewanella sp. ANA-3, Mycobacterium ulcerans, Clostridium novyi, Mycobacterium avium, Bacillus thuringiensis, Campylobacter fetus, Mycobacterium bovis, Neisseria meningitidis, Shewanella sp. W3-18-1, Shewanella amazonensis, Psychromonas ingrahamii, Mycobacterium vanbaalenii, Shewanella baltica, Acinetobacter baumannii, Actinobacillus pleuropneumoniae, Shewanella loihica, Corynebacterium glutamicum, Chlorobium phaeovibrioides, Mycobacterium gilvum, Enterobacter sp. 638, Salinispora tropica, Shewanella putrefaciens, Mycobacterium tuberculosis, Haemophilus influenzae, Pseudomonas putida, Bacteroides vulgatus, Parabacteroides distasonis, Klebsiella pneumoniae, Pseudomonas aeruginosa, Actinobacillus succinogenes, Marinomonas sp. MWYL1, Bacillus cytotoxicus, Campylobacter hominis, Cronobacter sakazakii, amyloliquefaciens, Escherichia coli, Citrobacter koseri, Shewanella sediminis, Shewanella pealeana, Salinispora arenicola, Bacillus weihenstephanensis, Thermoanaerobacter sp. X514, Thermoanaerobacter pseudethanolicus, Shewanella halifaxensis, Haemophilus somnus, Candidatus Endomicrobium trichonymphae, Shewanella woodyi, Mycobacterium abscessus, Mycobacterium marinum, Porphyromonas gingivalis, Shigella boydii, Helicobacter pylori, Proteus mirabilis, Prosthecochloris aestuarii, Pelodictyon phaeoclathratiforme, Vibrio fischeri, Aliivibrio salmonicida, Bacillus cereus, Escherichia fergusonii, Shewanella piezotolerans, Brevibacillus brevis, Rhodococcus erythropolis, Azotobacter vinelandii, Pseudomonas fluorescens, Bacillus anthracis, Candidatus Hamiltonella defensa, Tolumonas auensis, Teredinibacter turnerae, Geobacillus sp. WCH70, Corynebacterium ammoniagenes, Aquifex aeolicus, Sulfurospirillum multivorans, Chlamydia trachomatis, Streptomyces coelicolor, Shigella flexneri, Bacillus subtilis, Azospirillum brasilense, Photobacterium phosphoreum, Bacillus amyloliquefaciens, Buchnera aphidicola, Pasteurella multocida, Salmonella enterica, Synechocystis sp. PCC 6803, Shewanella frigidimarina, Syntrophomonas wolfei, Shewanella sp. MR-4, Shewanella sp. MR-7, Rhodococcus jostii, Cytophaga hutchinsonii, Shewanella denitrificans, Helicobacter acinonychis, Pseudomonas entomophila, Baumannia cicadellinicola, Saccharophagus degradans, Hahella chejuensis, Shigella dysenteriae, Chlorobium luteolum, Shigella sonnei, psychrerythraea, Candidatus Blochmannia pennsylvanicus, Staphylococcus saprophyticus, Staphylococcus haemolyticus, Neisseria gonorrhoeae, Staphylococcus aureus, Staphylococcus epidermidis, Bacteroides fragilis, Bacillus clausii, Nocardia farcinica; source RHEA